Increased, secretion of GnRH from hypothalamus leads to Increase, Gonadotropins concentration in plasma
Key event relationship 3715, AOP-Wiki
Upstream event: Increased, secretion of GnRH from hypothalamus
Downstream event: Increase, Gonadotropins concentration in plasma

Taxa (evidence): mammals (moderate)
Life stages: Adult, reproductively mature (moderate), Juvenile (moderate)
Sex: Unspecific (high)

Part of:
- Activation, estrogen receptor alpha leads to persistent vaginal cornification via increased kisspeptin release (AOP 623)
- Activation, estrogen receptor alpha leads to increased uterine weight via earlier proliferation of cells of the uterine lining (AOP 637)
- Activation, estrogen receptor alpha leads to precocious puberty via increased kisspeptin release (AOP 639)
- Activation, estrogen receptor alpha leads to decreased fertility via prolonged estrus cycle (AOP 640)

Description:
Gonadotropin-releasing hormone (GnRH) is produced by the hypothalamus. Gonadotropin-releasing hormone is a peptide hormone composed of 10 amino acids (Hassanein et al. 2024). Increases in GnRH stimulate increased production of Luteinizing hormone (LH) and Follicle-stimulating hormone (FSH), two types of gonadotropins. GnRH activation of gonadotropin production is triggered via a G-protein, phospholipase C activation, and mitogen-activated protein kinase (MAPK) pathway activation (Hassanein et al. 2024). LH and FSH are important hormones in the hypothalamus- pituitary-gonadal (HPG) axis. Increased GnRH release leads to increased production of gonadotropins in the anterior pituitary gland.
Gonadotropins are hormones in mammals that cue development of reproductive organs to maturity (Casarini and Simoni 2021; Howard 2021) and the different phases of the estrus cycle (Uenoyama et al. 2021). Gonadotropins are composed of two subunits: a 90-100 amino acid alpha subunit that is identical for all gonadotropins for a species, and a 105-150 amino acid beta subunit that are unique to each gonadotropin but exhibit large similarities in order to interact with alpha subunits (Cahoreau et al 2015). Follicle-stimulating hormone (FSH) and Luteinizing hormone (LH) are released from the anterior pituitary gland (Howard 2021).

Evidence collection:
This Key Event Relationship was part of an Environmental Protection Agency effort to develop AOPs that establish scientifically supported causal linkages between alternative endpoints measured using new approach methodologies (NAMs) and guideline apical endpoints measured in Tier 1 and Tier 2 test guidelines (U.S. EPA, 2025) employed by the Endocrine Disruptor Screening Program (EDSP). A series of key events that represent significant, measurable, milestones connecting molecular initiation to apical endpoints indicative of adversity were identified based on scientific review articles and empirical studies. Additionally, scientific evidence supporting the causal relationships between each pair of key events was assembled and evaluated. The present effort focused primarily on empirical studies with laboratory rodents and other mammals.
Empirical studies are focused on increased Gonadotropin-Releasing Hormone (GnRH) and resulting increased gonadotropins in plasma, in support of development of AOP 623.
Authors of KER 3715 did a further evaluation of published peer-reviewed literature to provide additional evidence in support of the key event relationship. The literature used to support this KER began with the test guidelines and followed to primary, secondary, and/or tertiary works concerning the relevant underlying biology. In addition, search engines were used to target journal articles with terms ‘Gonadotropin-releasing hormone,’ ‘Luteinizing hormone,’ and ‘Follicle-stimulating hormone’ to locate representative empirical studies that support the key event relationship.
Following initial human effort in AOP development, artificial Intelligence (AI)-assisted literature search and synthesis, using EPA-AI GPT5, was used to identify additional literature, and draft Uncertainties and Inconsistencies content of this KER page. Additionally, EPA-AI GPT5 was also used to check for additional text improvement in other sections. All content generated through this process were reviewed and verified by the KER author against literature sources, prior to inclusion.

Biological plausibility:
Increased Gonadotropin-Releasing Hormone (GnRH) and resulting increased gonadotropins, with focus on Follicle-stimulating hormone (FSH) and Luteinizing hormone (LH), have been studied in laboratory mammals by addition of estrogen compounds (Clarkson et al. 2008), toxicants (Wang et al. 2014), and modifying diet (Bo et al. 2022). Gene-knock out studies have been useful in showing the essentiality of GnRH in reproductive development and puberty, with GnRH-null animals failing to increase gonadotropin levels (Clarkson et al. 2008). GnRH binds to GnRH receptors on the surface of pituitary gonadotroph cells, triggering gonadotropin production by G-protein, phospholipase C activation, and mitogen-activated protein kinase (MAPK) pathway activation. Fast GnRH pulse secretion cues LH production, and slow GnRH pulse secretion cues FSH production.

Empirical evidence:
Species | Duration | Dose | Increased GnRH? | Increased LH/FSH? | Summary | Citation
Mice (Mus musculus) | 1 week | 1 ug/20 ug BW 17B-estradiol, ovariectomized. | yes | yes | Female ovariectomized mice exposed to estradiol had statistically significant increased GnRH activity by c-FOS expression (as a molecular marker for GnRH neural activity) leading to statistically significant increased LH hormone levels. | Clarkson et al. (2008)
Mice (Mus musculus) | 6 hours | 20 ug/kg/bw BPA | yes | yes | Female mice exposed to BPA had statistically significant increased GnRH mRNA at proestrus leading to statistically significant increased LSH and FSH hormone levels at proestrus. | Wang et al. (2014)
Mice (Mus musculus) | 14 days | High fat diet | yes | yes | Female mice fed high fat diet had statistically significant increased GnRH protein expression leading to statistically significant increased LH mRNA and increased FSH mRNA. | Bo et al. (2022)
Mice (Mus musculus) | 20 days | 2 ug/g leptin | yes | yes | Female mice exposed to leptin had statistically significant increases in GnRH mRNA leading to statistically significant increased LSH and FSH hormone levels. | Zhou et al. (2023)

Uncertainties and inconsistencies:
- Different response of Follicle-stimulating hormone (FSH) and Luteinizing hormone (LH).
- Luteinizing hormone (LH) and Follicle-stimulating hormone (FSH) respond differently to stimulation by Gonadotropin-releasing hormone (GnRH), with slow pulses favoring FSH production and fast pulses favoring LH production in mammals (Howard et al. 2021), which should be considered when monitoring hormone levels.
- Taxonomic differences.
- The hypothalamus- pituitary-gonadal (HPG) axis and regulation of LH, FSH, and GnRH vary considerably among different taxonomic groups, with mammals most studied (Hollander-Cohen et al. 2021). Care should be taken when considering a species of interest, and in extrapolating results from one experimental system to other taxonomic groups.

Taxonomic applicability:
Life Stage: Applies to adult, reproductively mature and juveniles.
Sex: Applies to both males and females as both sexes require signalling for GnRH-gonadotropin signalling for hormone pathways.
Taxonomic: Primarily studied in humans and laboratory rodents. Plausible for most mammals due to conserved hormone pathways regulating hypothalamus-pituitary-gonadal axis processes. GnRH and gonadotropins widespread among vertebrates, including fish, amphibians, reptiles, birds, and mammals (Duan and Allard 2020; Hollander-Cohen et al. 2021).

References:
Bo T, Liu M, Tang L, Lv J, Wen J, Wang D. 2022. Effects of High-Fat Diet During Childhood on Precocious Puberty and Gut Microbiota in Mice. Frontiers in Microbiology 13: 930747.
Cahoreau C, Klett D, Combarnous Y. 2015. Structure-function relationships of glycoprotein hormones and their subunits' ancestors. Frontiers in Endocrinology 6: 26.
Casarini, L. and Simoni M. 2021. Recent advances in understanding gonadotropin signaling. Faculty Reviews 10: 41.
Clarkson J, d’Anglemont de Tassigny X, Moreno AS, Colledge WH, Herbison AE. 2008. Kisspeptin–GPR54 signaling is essential for preovulatory gonadotropin-releasing hormone neuron activation and the luteinizing hormone surge. Journal of Neuroscience 28(35): 8691–8697.
Duan C, Allard J. 2020. Gonadotropin-releasing hormone neuron development in vertebrates. General and Comparative Endocrinology. 292: 113465.
Hassanein, E.M., Szelényi, Z., Szenci, O. 2024. Gonadotropin-Releasing Hormone (GnRH) and Its Agonists in Bovine Reproduction I: Structure, Biosynthesis, Physiological Effects, and Its Role in Estrous Synchronization. Animals 14: 1473.
Hollander-Cohen L, Golan M, Levavi-Sivan B. 2021. Differential Regulation of Gonadotropins as Revealed by Transcriptomes of Distinct LH and FSH Cells of Fish Pituitary. International Journal of Molecular Sciences 22(12): 6478.
Howard, S.R. 2021. Interpretation of reproductive hormones before, during and after the pubertal transition—identifying health and disordered puberty. Clinical Endocrinolology 95: 702-715.
Uenoyama, Y., Inoue, N., Nakamura, S., and Tsukamura, H. Kisspeptin Neurons and Estrogen–Estrogen Receptor α Signaling: Unraveling the Mystery of Steroid Feedback System Regulating Mammalian Reproduction. 2021. International Journal of Molecular Sciences 22(17): 9229.
U.S. Environmental Protection Agency. 2025. EDSP Test Guidelines and Guidance Document. https://www.epa.gov/test-guidelines-pesticides-and-toxic-substances/edsp-test-guidelines-and-guidance-document (retrieved 25 July 2025).
Wang X, Chang F, Bai Y, Chen F, Zhang J, Chen L. 2014. Bisphenol A enhances kisspeptin neurons in anteroventral periventricular nucleus of female mice. Journal of Endocrinology 28(35): 201-213.
Zhou L, Ren Y, Li D, Zhou W, Li C, Wang Q, Yang X. 2023. Timosaponin AIII attenuates precocious puberty in mice through downregulating the hypothalamic-pituitary-gonadal axis. Acta Biochimica Polonica 70(1): 183-190.
Italics indicate edits from John Frisch February 2026. A full list of updates can be found in the Change Log on the View History page.